TTPA
Organism: Homo sapiens
Identifier: P49638
Protein name: Alpha-tocopherol transfer protein

Regulation collected from pathway and interaction resources:
- CREB1 (Cyclic AMP-responsive element-binding protein 1) induces transcription of TTPA [ExTRI, NTNU.Curated; PMID 23079030]
- NR1I2 (Nuclear receptor subfamily 1 group I member 2) induces transcription of TTPA [HTRI, HTRIdb, DoRothEA confidence D; PMID 19129222]
- Transcription factors without a cited paper, each induces transcription of TTPA: JUN [TFactS]

Intercellular roles and location: intracellular